ATP-biotin
Homo sapiens, Comparative Toxicogenomics Database, MeSH C000609801

Interactions in context:
- APS-2-79 inhibits the reaction [ATP-biotin binds to [KSR2 protein binds to MAP2K1 protein]] (PMID 27556948)
- ATP-biotin binds to [KSR2 protein binds to MAP2K1 protein] (PMID 27556948)
